PACSIN1 (protein kinase C and casein kinase substrate in neurons 1)
Signalling relations curated in SPIKE. Organism: Homo sapiens.

Interacts with: RTKN2 (Y2H) [PMID 20936779]; EHBP1 (Y2H) [PMID 20936779]; ATP8 (Y2H) [PMID 20936779]; DNM1 (IP) [PMID 15252009, 16713569]; FTH1 (Y2H) [PMID 20936779]; KAT7 (IP) [PMID 16169070]; JADE2 (Y2H) [PMID 20936779]; TPM4 (Y2H) [PMID 20936779]; SPTBN1 (Y2H) [PMID 20936779]; ARHGAP17 (Y2H) [PMID 20936779]; ANKRD24 (Y2H) [PMID 20936779]; PACSIN2 (IP) [PMID 16189514]; GAS7 (Y2H) [PMID 20936779]; COBLL1 (Y2H) [PMID 20936779]; WASL (IP) [PMID 16713569]; HTT (IP) [PMID 16713569]; COBL (Y2H) [PMID 20936779]